Calcium signaling-mediated plant response to cold stress in Arabidopsis
Calcium Signaling-Mediated Plant Response to Cold Stress. Peiguo Yuan, et al. Int J Mol Sci. 2018 Dec;19(12):3896. PMC6320992, F1

Calcium signaling-mediated plant response to cold stress in Arabidopsis. The perception of cold stimulus is the first step in the activation of cold tolerance in plants. Plants sense cold signals through the recognition of the changes in cellular membrane by cold stress, or cold signals sensor, COLD1. The perception of cold stimulus activates cold responsive Ca2+ channels (MCA1 and MCA2) or other unknown Ca2+ channels and/or pumps to induce Ca2+ transients, also knowns as Ca2+ signals or signatures. The cold stress-induced Ca2+ transient changes in plant cell and the expression of AtSRC2 subsequently facilitate the production of ROS, through the activation of Ca2+-mediated NADPH oxidase activity of AtRBOHF. Enhanced ROS further activates Ca2+ channels and/or pumps for inducing Ca2+ transients to form a positive feedback. CPKs also relay cold-triggered Ca2+ signals into phosphorylation and activation of the MAPK cascade. In addition, the MAPK cascade is activated by CRLK1 or CRLK2 through the interaction with calmodulin (CaM) in response to cold stress. The MAPK signaling pathway triggered by cold stress suppresses the degradation of ICE1 to establish cold tolerance in plants. CaM also relays cold stress-triggered changes into transcriptional reprogramming via AtSR1/CAMTA3. Solid arrows represent physical interaction and/or positive regulation (induction). Dashed arrows represent mechanism that is unclear.
